EC 4.2.1.B20: onoceroid synthase (BRENDA)
Class: Lyases > Carbon-oxygen lyases > Hydro-lyases
Synonyms: BmeTC, onoceroid synthase

Ueda, D.; Hoshino, T.; Sato, T. Cyclization of squalene from both termini: identification of an onoceroid synthase and enzymatic synthesis of ambrein (2013), J. Am. Chem. Soc., 135, 18335-18338.
Organisms: Priestia megaterium
Natural substrates and products: 3-deoxyachilleol A -> (+)-ambrein (from squalene); 8alpha-hydroxypolypoda-13,17,21-triene -> onoceranoxide + ((1R,2R,4aS,8aS)-2,5,5,8a-tetramethyl-1-{2-[(1S,4aS,8aS)-5,5,8a-trimethyl-2-methylidenedecahydronaphthalen-1-yl]ethyl}decahydronaphthalen-2-ol (the enzyme constructs the 6/6/6/6-tetracyclic scaffold baciterpenol A from the head-to-tail monocyclic tetraprenyl-betacurcumene as sesquarterpene cyclase, EC 4.2.1.137, and it also forms the 6/6/7/6/6-pentacyclic onoceranoxide and the 6/6 + 6/6-tetracyclic (1R,2R,4aS,8aS)-2,5,5,8a-tetramethyl-1-[2-[(1S,4aS,8aS)-5,5,8a-trimethyl-2-methylidenedecahydronaphthalen-1-yl]ethyl]decahydron from the tail-to-tail acyclic triterpene squalene via the 6/6-bicyclic intermediate 8alpha-hydroxypolypoda-13,17,21-triene; product: ratio 64:36); tetraprenyl-beta-curcumene cyclase from Bacillus megaterium is a bifunctional triterpene/sesquarterpene cyclase that converts head-to-tail tetraprenyl-beta-curcumene and tail-to-tail squalene into pentacyclic and bicyclic products, respectively, in vivo. BmeTC has an unprecedented catalytic function in cyclizing squalene from both termini and is an onoceroid synthase. The function of BmeTC enables the synthesis of (+)-ambrein; squalene + H2O -> 8alpha-hydroxypolypoda-13,17,21-triene (product: intermediate product)
Substrates and products: symmetric and asymmetric onoceroids can be biosynthesized by a single enzyme via an intermediate cyclized at one terminus of squalene
Function: metabolism (onoceroids are triterpenoids biosynthesized from squalene or (3S)-2,3-oxidosqualene by cyclization from both termini)
Application: synthesis (the onoceroid synthase function of BmeTC enables the synthesis of (+)-ambrein, a major constituent of ambergris that is difficult to obtain naturally, via a mutated squalene-hopene cyclase-catalyzed reaction from easily available squalene)
Names used: BmeTC; onoceroid synthase

Ke, D.; Caiyin, Q.; Zhao, F.; Liu, T.; Lu, W. Heterologous biosynthesis of triterpenoid ambrein in engineered Escherichia coli (2018), Biotechnol. Lett., 40, 399-404 .
Organisms: Priestia megaterium
Natural substrates and products: 3-deoxyachilleol A -> (+)-ambrein; 8alpha-hydroxypolypoda-13,17,21-triene -> onoceranoxide + 14beta-hydroxyonocera-8(26)-ene; squalene -> 8alpha-hydroxypolypoda-13,17,21-triene; tetraprenyl-beta-curcumene + H2O -> baciterpenol A
Variants: establishing of an (+)-ambrein production system by coexpressing the onoceroid synthase BmeTC from Bacillus megaterium with Saccharomyces cerevisiae squalene synthase (gene ScERG9) and Alicyclobacillus acidocaldarius squalene-hopene synthase mutant D377C (mutated gene shc) in Escherichia coli strain MEP43 (with deleted the beta-carotene synthesis module). The squalene synthase produces squalene, SHC enzyme mutant D377C produces 3-deoxyachilleol A from squalene, and BmTC forms ambrein from it, method optimization. Optimal temperature for ambrein production is 30-34°C
Temperature optimum: 30 °C (in vivo assay at)
Cloning: coexpression of onoceroid synthase BmeTC from Bacillus megaterium with Saccharomyces cerevisiae squalene synthase (gene ScERG9) and Alicyclobacillus acidocaldarius squalene-hopene synthase mutant D377C (mutated gene shc) in Escherichia coli strain MEP43 (with deleted the beta-carotene synthesis module) under control of constitutive J23119 promoter, subcloning in Escherichia coli strain DH5alpha
Names used: BmeTC; tetraprenyl-beta-curcumene cyclase

Tenkovskaia, L.; Murakami, M.; Okuno, K.; Ueda, D.; Sato, T. Analysis of the catalytic mechanism of bifunctional triterpene/sesquarterpene cyclase Tyr167 functions to terminate cyclization of squalene at the bicyclic step (2017), ChemBioChem, 18, 1910-1913 .
Organisms: Priestia megaterium
Natural substrates and products: 8alpha-hydroxypolypoda-13,17,21-triene -> onoceranoxide + 14beta-hydroxyonocera-8(26)-ene; squalene -> 8alpha-hydroxypolypoda-13,17,21-triene; tetraprenyl-beta-curcumene + H2O -> baciterpenol A
Substrates and products: the enzyme is a bifunctional triterpene/sesquarterpene cyclase, catalytic reaction mechanism, overview. The wild-type enzyme forms 85.8% 8alpha-hydroxypolypoda-13,17,21-triene, 9.5% onoceranoxide, and 4.7% 14beta-hydroxyonocera-8(26)-ene from squalene, the ratios of mutants are altered. Compounds are identified by NMR spectroscopy; squalene -> 8alpha-hydroxypolypoda-13,17,21-triene (catalytic mechanism, overview); squalene -> 3-deoxyarabidiol + H2O (reaction of all Y167 mutants, no activity with the wild-type enzyme, catalytic mechanism, overview. 3-Deoxyarabidiol, i.e. (5E)-6,10-dimethyl-2-[(3R,3aR,5aS,9aS,9bR)-3a,6,6,9a-tetramethyldodecahydro-1H-cyclopenta[a]naphthalen-3-yl]undeca-5,9-dien-2-ol, is directly synthesized from squalene in the first reaction); tetraprenyl-beta-curcumene + H2O -> baciterpenol A (catalytic mechanism, overview)
Function: physiological function (onoceroids are a group of triterpenes biosynthesized from squalene or dioxidosqualene by cyclization from both termini. The bifunctional triterpene/sesquarterpene (TC) constructs a tetracyclic scaffold from tetraprenyl-beta-curcumene (C35) but a bicyclic scaffold from squalene (C30) in the first reaction. The enzyme also accepts the bicyclic intermediate as a substrate and generates tetracyclic and pentacyclic onoceroids in the second reaction, catalytic mechanism of an onoceroid synthase, overview. The bulk size at Y167 contributes to termination of the cyclization of squalene at the bicyclic step)
Variants: Y167A (site-directed mutagenesis, the enzyme mutant produces unnatural tricyclic triterpenol, deoxyarabidiol ((5E)-6,10-dimethyl-2-[(3R,3aR,5aS,9aS,9bR)-3a,6,6,9a-tetramethyldodecahydro-1H-cyclopenta[a]naphthalen-3-yl]undeca-5,9-dien-2-ol), product ratios compared to wild-type, overview); Y167A/L596F (site-directed mutagenesis, the mutant catalyzes only the synthesis of 8alpha-hydroxypolypoda-13,17,21-triene and 3-deoxyarabidiol ((5E)-6,10-dimethyl-2-[(3R,3aR,5aS,9aS,9bR)-3a,6,6,9a-tetramethyldodecahydro-1H-cyclopenta[a]naphthalen-3-yl]undeca-5,9-dien-2-ol), no formation of baciterpenol from tetraprenyl-beta-curcumene or onoceranoxide and 14beta-hydroxyonocera-8(26)-ene from 8alpha-hydroxypolypoda-13,17,21-triene, product ratios compared to wild-type, overview); Y167F (site-directed mutagenesis, the enzyme mutant forms small quantity of tricyclic compounds, product ratios compared to wild-type, overview); Y167L (site-directed mutagenesis, the enzyme mutant forms small quantity of tricyclic compounds, product ratios compared to wild-type, overview); Y167W (site-directed mutagenesis, the enzyme mutant forms small quantity of tricyclic compounds, product ratios compared to wild-type, overview)
Cloning: recombinant expression of wild-type and mutant enzymes in Escherichia coli strain BL21(DE3)
Names used: BmTC

Ueda, D.; Hoshino, T.; Sato, T. Cyclization of squalene from both termini Identification of an onoceroid synthase and enzymatic synthesis of ambrein (2013), J. Am. Chem. Soc., 135, 18335-18338 .
Organisms: Priestia megaterium
Natural substrates and products: 8alpha-hydroxypolypoda-13,17,21-triene -> onoceranoxide + 14beta-hydroxyonocera-8(26)-ene; squalene -> 8alpha-hydroxypolypoda-13,17,21-triene; tetraprenyl-beta-curcumene + H2O -> baciterpenol A
Substrates and products: 3-deoxyachilleol A -> (+)-ambrein; 8alpha-hydroxypolypoda-13,17,21-triene -> onoceranoxide + 14beta-hydroxyonocera-8(26)-ene (the BmeTC-catalyzed reaction of the substrate is initiated by the protonation of a terminal isopropylidene moiety, triggering a series of cyclization events, erminated by the nucleophilic addition of a hydroxyl group or the deprotonation of H-26 at the resulting C-8 carbocation, respectively); onoceroids are synthesized from squalene via an intermediate cyclized from one terminus, such as 8alpha-hydroxypolypoda-13,17,21-triene, by cyclization at both termini. Enzyme BmeTC may have single active site: it starts with the initial cascade leading to the bicyclic intermediate 8alpha-hydroxypolypoda-13,17,21-triene from squalene, then turns molecule 8alpha-hydroxypolypoda-13,17,21-triene outside of the active site cavity, and again uptake 8alpha-hydroxypolypoda-13,17,21-triene to catalyze the formation of additional bicyclic and tricyclic structures of onoceranoxide and 14beta-hydroxyonocera-8(26)-ene on the other side of 8alpha-hydroxypolypoda-13,17,21-triene. BmeTC is not only a bifunctional terpene cyclase which converts tetraprenyl-beta-curcumene and squalene into baciterpenol A and 8alpha-hydroxypolypoda-13,17,21-triene but also an onoceroid synthase that catalyzes the convertion of 8alpha-hydroxypolypoda-13,17,21-triene into onoceranoxide and 14beta-hydroxyonocera-8(26)-ene. GC-MS product analysis, overview
Names used: BmeTC; cf. tetraprenyl-beta-curcumene cyclase, EC 4.2.1.129

Moser, S.; Strohmeier, G.A.; Leitner, E.; Plocek, T.J.; Vanhessche, K.; Pichler, H. Whole-cell (+)-ambrein production in the yeast Pichia pastoris (2018), Metab. Eng. Commun., 7, e00077 .
Organisms: Priestia megaterium
Natural substrates and products: 3-deoxyachilleol A -> (+)-ambrein; 8alpha-hydroxypolypoda-13,17,21-triene -> onoceranoxide + 14beta-hydroxyonocera-8(26)-ene; squalene -> 8alpha-hydroxypolypoda-13,17,21-triene; tetraprenyl-beta-curcumene + H2O -> baciterpenol A
Substrates and products: 3-deoxyachilleol A -> (+)-ambrein (substrate is produced by AaSHC mutant D377C); for analysis, the GC-MS method used cannot be used to separate the highly similar compounds such as squalene and 3-deoxyachilleol, or 8alpha-hydroxypolypoda-13,17,21-triene and (+)-ambrein, product analysis by NMR spectrometry; squalene -> (+)-ambrein (via 3-deoxyachilleol A, by mutant BmTC D373C)
Variants: D373C (site-directed mutagenesis, the mutant enzyme BmeTC (D373C) leads to an improved enzyme that is able to catalyze the conversion starting from squalene to 3-deoxyachilleol and further to (+)-ambrein far more efficiently than the described two-enzyme cascade); for the biosynthesis of hydrophobic compounds such as terpenoids in Pichia pastoris, i.e.whole-cell production of (+)-ambrein, a central enzyme in the sterol biosynthesis pathway, squalene epoxidase Erg1, is targeted so that intracellular squalene levels in Pichia pastoris are strongly enhanced. Heterologous expression of AaSHC (EC 5.4.99.17) mutant D377C and enzyme BmeTC, and development of suitable methods to analyze all products of the engineered strain provide conclusive evidence of whole-cell (+)-ambrein production. Engineering of BmeTC leads to a remarkable one-enzyme system that is by far superior to the cascade, thereby increasing (+)-ambrein levels approximately 7fold in shake flask cultivation. Upscaling to 5 l bioreactor yields more than 100 mg/l of (+)-ambrein, demonstrating that metabolically engineered yeast Pichia pastoris represents a valuable, whole-cell system for high-level production of (+)-ambrein. Method evaluation and optimization, detailed overview
Cloning: gene BmTC, recombinant coexpression of enzyme BmTC with AaSHC (EC 5.4.99.17) mutant D377C in a squalene epoxidase Erg1-deficient Pichia pastoris strain leading to increased production of (+)-ambrein, recombinant expression of enzyme BmTC mutant D373C
Names used: BmeTC; tetraprenyl-beta-curcumene cyclase